CHD5 (chromodomain helicase DNA binding protein 5)
Signalling relations curated in SPIKE. Organism: Homo sapiens.

- Member of: CHD (family)
- Upstream: ATR regulates (effect not stated) CHD5 by phosphorylation. Stokes et al (Comb Lab) [Stokes 2007, PMID 18077418]
- Upstream: ATM regulates (effect not stated) CHD5 by phosphorylation [Matsuoka 2007, PMID 17525332]
- Interacts with: DYNLL1 (Y2H) [PMID 17145710]; DLC1 (IP) [PMID 17353931]